MNXR200809: fatty acid alpha-dioxygenase

Reaction: (2R)-2-hydroperoxytetradecanoate = tetradecanoate + O2
Mass and charge balanced.
Compounds:
- (2R)-2-hydroperoxytetradecanoate (MNXM1114793; chebi:149617), C14H27O4, charge -1, SMILES CCCCCCCCCCCC[C@@H](OO)C(=O)[O-]
- tetradecanoate (MNXM314; chebi:30807), C14H27O2, charge -1, SMILES CCCCCCCCCCCCCC(=O)[O-]
- O2 (MNXM735438; chebi:15379), O2, charge 0, SMILES O=O
EC numbers: 1.13.11.92 (fatty acid alpha-dioxygenase)

The same reaction in each source database:
- Rhea 63856: tetradecanoate + O2 = (2R)-2-hydroperoxytetradecanoate
